Relations of Homo sapiens NDUFV2 in PhosphoSitePlus, through Pathway Commons

NDUFV2 has its phosphorylation controlled by SRC [PMID 22823520].